L-methionine biosynthesis via de novo pathway in Trichophyton rubrum (strain ATCC MYA-4607 / CBS 118892) (Athlete's foot fungus)

Class: Amino-acid biosynthesis

Sub-pathway: L-homoserine from L-aspartate
Step 2 of 3: Aspartate-semialdehyde dehydrogenase, gene TERG_03598, UniProt A0A080WMA9, EC 1.2.1.11
  4-phospho-L-aspartate + NADPH + H(+) => L-aspartate 4-semialdehyde + phosphate + NADP(+) [RHEA:24284] PMID:26869335
  Location: Cytoplasm, cytosol. Nucleus
  Evidence for the pathway: experimental (PMID:26869335)
